Pgam2 (MGI:MGI:1933118)
GO-CAM causal activity model. Organism: Mus musculus.

Annotated activities:
- Pgam2 acts causally upstream of or within Notch signaling pathway [PMID 23117660]
- Pgam2 acts causally upstream of or within glycolytic process [PMID 15665293]
- Pgam2 has phosphoglycerate mutase activity [PMID 15665293]
- Pgam2 has phosphoglycerate mutase activity; occurs in cardiac muscle tissue [PMID 2824255]
- Pgam2 has phosphoglycerate mutase activity; occurs in sperm [PMID 2824255]
- Pgam2 has phosphoglycerate mutase activity; occurs in skeletal muscle tissue [PMID 2824255]
- Pgam2 has protein binding [PMID 23446454]